Organism: Cereibacter sphaeroides (strain KD131 / KCTC 12085) (Rhodobacter sphaeroides)

Member: Acyl carrier protein, gene acpP (RSKD131_0778), UniProt B9KQD1
  Location: Cytoplasm
  Function: Carrier of the growing fatty acid chain in fatty acid biosynthesis.
  Evidence for the pathway: by sequence model

Pathway: fatty acid biosynthesis (lipid metabolism) in Cereibacter sphaeroides (strain KD131 / KCTC 12085) (Rhodobacter sphaeroides).
